Organism: Homo sapiens
Source: DisGeNet, disease

Members (2):
- ABCA1, APOA1

Category: Apolipoprotein A-I deficiency